alpha-pinene
Helicoverpa armigera, Comparative Toxicogenomics Database, MeSH C005451

Alpha-pinene results in increased expression of mRNA:
- CYB5A (PMID 10620039)
